rbp2b, retinol binding protein 2b, cellular (Danio rerio)
=========================================================

Lipid-related gene in the LIPID MAPS Proteome Database (LMP011803). Gene ID 432384. UniProt Q6IVM1.

Synonyms: crbpIIb; zgc:110099
GO function: lipid binding (IEA); transporter activity (IEA)
Domains: Calycin; Calycin-like; Cytosolic fatty-acid binding; Lipocalin/cytosolic fatty-acid binding domain